Pathway figure: Working model of the innate immune response to papillomavirus infection of the female lower genital tract
Paper: Insights into the Role of Innate Immunity in Cervicovaginal Papillomavirus Infection from Studies Using Gene-Deficient Mice. Carolina Scagnolari, et al. J Virol. 2020 Jun;94(12):e00087-20. PMC7307098, F8
Text mining of the figure suggests these Homo sapiens genes: CCR6, MYD88, CCL20, STAT1
Text mining of the figure suggests these Mus musculus genes: Pv, Ccr6, Myd88, Ccl20, Stat1

Caption: Working model of the innate immune response to papillomavirus infection of the female lower genital tract. (A) Papillomaviruses (PV) infect keratinocytes and activate innate immunity via a yet-to-be-identified TLR and the release of preformed pro-IL-1α. Signaling through the MyD88-dependent pathways of the TLR and IL-1R leads to the expression of interferon (IFN) and the chemokine CCL20. IFN binds to the IFN receptor and signals through the STAT1-dependent IFN pathway to induce the expression of interferon-stimulated genes (ISGs) that block late viral gene expression at the transcriptional or posttranscriptional level. (B) CCL20 recruits CCR6-expressing tissue-resident or recruited myeloid or lymphoid cells that clear papillomavirus-infected dysplastic epithelial cells. Papillomaviruses may also directly activate dendritic cells to secrete CCL20.
